Organism: Burkholderia cepacia AMMD
Source: RegPrecise 3
Regulator type: Transcription factor
Size: 2 genes in 1 operons
Method: comparative genomics reconstruction; positions are relative to the first gene's start codon

Regulated operons:
Operon fdhA2-COG3781
  Site: AACTGTACTCTTTTT-(10)-AGGTGTACACACAGC at -91 (score 9.5)
  fdhA2 (Bamb_4006): Putative formate dehydrogenase oxidoreductase protein
  COG3781 (Bamb_4007): putative membrane protein

Regulon: BPSS0970 regulon
Regulator family: GntR/MocR
Regulator locus tag: Bamb_4005
Regulog: BPSS0970 - Burkholderia
